MNXR134897: 11-methyl-dodecanoyl-ACP:malonyl-[acyl-carrier-protein] C-acyltransferase (decarboxylating)

Reaction: CO2 (MNXM13) + ACP (MNXM740696) + 13-methyl-3-oxo-tetra-decanoyl-ACP (MNXM9695) = Malonyl-acyl-carrierprotein- (MNXM731940) + 11-methyl-dodecanoyl-ACP (MNXM8010)
Not balanced or not checked.
Compounds:
- CO2 (MNXM13; chebi:16526), CO2, charge 0, SMILES O=C=O
- ACP (MNXM740696; seedM:cpd11493)
- 13-methyl-3-oxo-tetra-decanoyl-ACP (MNXM9695; seedM:cpd11537)
- Malonyl-acyl-carrierprotein- (MNXM731940; seedM:cpd11492)
- 11-methyl-dodecanoyl-ACP (MNXM8010; seedM:cpd11536)
EC numbers: 2.3.1.0

The same reaction in each source database:
- ModelSEED rxn05400 (11-methyl-dodecanoyl-ACP:malonyl-[acyl-carrier-protein] C-acyltransferase (decarboxylating)): Malonyl-acyl-carrierprotein- + 11-methyl-dodecanoyl-ACP = CO2 + ACP + 13-methyl-3-oxo-tetra-decanoyl-ACP
